Cisplatin
Didelphis virginiana, Comparative Toxicogenomics Database, MeSH D002945

Cisplatin results in increased expression of protein:
- BAX (PMID 16013042)

Cisplatin affects the localization of protein:
- CYCS (PMID 16013042)

Interactions in context:
- U 0126 inhibits the reaction [Cisplatin results in increased expression of BAX protein] (PMID 16013042)
- 2-(2-amino-3-methoxyphenyl)-4H-1-benzopyran-4-one inhibits the reaction [Cisplatin results in increased cleavage of and results in increased activity of CASP3 protein] (PMID 16013042)
- Cisplatin results in increased cleavage of and results in increased activity of CASP3 protein (PMID 16013042)
- U 0126 inhibits the reaction [Cisplatin results in increased cleavage of and results in increased activity of CASP3 protein] (PMID 16013042)
- U 0126 inhibits the reaction [Cisplatin affects the localization of CYCS protein] (PMID 16013042)
- 2-(2-amino-3-methoxyphenyl)-4H-1-benzopyran-4-one inhibits the reaction [Cisplatin results in increased phosphorylation of and results in increased activity of MAPK1 protein] (PMID 16013042)
- Cisplatin results in increased phosphorylation of and results in increased activity of MAPK1 protein (PMID 16013042)
- U 0126 inhibits the reaction [Cisplatin results in increased phosphorylation of and results in increased activity of MAPK1 protein] (PMID 16013042)
- 2-(2-amino-3-methoxyphenyl)-4H-1-benzopyran-4-one inhibits the reaction [Cisplatin results in increased phosphorylation of and results in increased activity of MAPK3 protein] (PMID 16013042)
- Cisplatin results in increased phosphorylation of and results in increased activity of MAPK3 protein (PMID 16013042)
- U 0126 inhibits the reaction [Cisplatin results in increased phosphorylation of and results in increased activity of MAPK3 protein] (PMID 16013042)
